# Inosine (JAN/INN)
KEGG drug D00054
Also called: Inotin (TN)

## Properties
* Formula: C10H12N4O5
* Exact mass: 268.0808
* Mol weight: 268.23

## Efficacy
* Immunostimulant

## Classification
* Anatomical Therapeutic Chemical (ATC) classification > D DERMATOLOGICALS > D06 ANTIBIOTICS AND CHEMOTHERAPEUTICS FOR DERMATOLOGICAL USE > D06B CHEMOTHERAPEUTICS FOR TOPICAL USE > D06BB Antivirals > D06BB05 Inosine
* Anatomical Therapeutic Chemical (ATC) classification > G GENITO URINARY SYSTEM AND SEX HORMONES > G01 GYNECOLOGICAL ANTIINFECTIVES AND ANTISEPTICS > G01A ANTIINFECTIVES AND ANTISEPTICS, EXCL. COMBINATIONS WITH CORTICOSTEROIDS > G01AX Other antiinfectives and antiseptics > G01AX02 Inosine
* Anatomical Therapeutic Chemical (ATC) classification > S SENSORY ORGANS > S01 OPHTHALMOLOGICALS > S01X OTHER OPHTHALMOLOGICALS > S01XA Other ophthalmologicals > S01XA10 Inosine

## Comment
* Same as: C00294
* ATC code: D06BB05 G01AX02 S01XA10
* Chemical structure group: DG00407
* Product (DG00407): D01995<JP>
* Product (mixture): D01995<JP>

## Cross-references
* CAS: 58-63-9
* PubChem: 7847122
* ChEBI: 17596
* PDB-CCD: NOS[PDBj]
* LigandBox: D00054
* NIKKAJI: J1.388I
